Organisms with evidence: Methanobacterium ivanovii, Salmonella enterica subsp. enterica serovar Typhimurium, Escherichia coli str. K-12 substr. MG1655, Saccharomyces cerevisiae, Pseudomonas denitrificans (nom. rej.), Rhodobacter capsulatus
Source: MetaCyc

Reaction steps:
1. S-adenosyl-L-methionine + uroporphyrinogen-III => H+ + S-adenosyl-L-homocysteine + precorrin-1 (EC 2.1.1.107)
   enzyme: S-adenosyl-L-methionine:uroporphyrinogen-III C-methyltransferase [Methanobacterium ivanovii], encoded by corA (P29564)
   enzyme: uroporphyrinogen-III (C2)-methyltransferase [Salmonella enterica], encoded by cysG (STM3477)
   enzyme: S-adenosyl-L-methionine:uroporphyrinogen-III C-methyltransferase [Escherichia coli], encoded by cysG (b3368); located in cytosol
   enzyme: uroporphyrinogen-III C-methyltransferase [Saccharomyces cerevisiae], encoded by MET1 (YKR069W)
   enzyme: uroporphyrin-III (C2)-methyltransferase [Pseudomonas denitrificans], encoded by cobA (P21631); inhibited by uroporphyrinogen-III (allosteric)
2. S-adenosyl-L-methionine + precorrin-1 => S-adenosyl-L-homocysteine + precorrin-2 (EC 2.1.1.107)
   enzyme: uroporphyrinogen-III (C7)-methyltransferase [Salmonella enterica], encoded by cysG (STM3477)
   enzyme: uroporphyrin-III (C7)-methyltransferase [Pseudomonas denitrificans], encoded by cobA (P21631); inhibited by S-adenosyl-L-homocysteine (allosteric)
   enzyme: S-adenosyl-L-methionine:precorrin-1 C-methyltransferase [Methanobacterium ivanovii], encoded by corA (P29564)
   enzyme: precorrin-1 C-methyltransferase [Saccharomyces cerevisiae], encoded by MET1 (YKR069W)
   enzyme: S-adenosyl-L-methionine:precorrin-1 C-methyltransferase [Escherichia coli], encoded by cysG (b3368); located in cytosol
3. S-adenosyl-L-methionine + precorrin-2 => H+ + S-adenosyl-L-homocysteine + precorrin-3A (EC 2.1.1.130)
   enzyme: precorrin-2 (C20)-methyltransferase [Pseudomonas denitrificans], encoded by cobI (P21639)
4. precorrin-3A + oxygen + NADH + H+ => precorrin-3B + H2O + NAD+ (EC 1.14.13.83)
   enzyme: precorrin-3B synthase [Pseudomonas denitrificans], encoded by cobG (P21637); cofactors: a [4Fe-4S] iron-sulfur cluster
   enzyme: precorrin 3B synthase [Rhodobacter capsulatus], encoded by cobZ (O68107); cofactors: heme b, a [4Fe-4S] iron-sulfur cluster, FAD
5. S-adenosyl-L-methionine + precorrin-3B => 2 H+ + precorrin-4 + S-adenosyl-L-homocysteine (EC 2.1.1.131)
   enzyme: precorrin-3B (C17)-methyltransferase [Pseudomonas denitrificans], encoded by cobJ (P21640)
6. S-adenosyl-L-methionine + precorrin-4 => precorrin-5 + S-adenosyl-L-homocysteine + H+ (EC 2.1.1.133)
   enzyme: precorrin-4 (C11)-methyltransferase [Pseudomonas denitrificans], encoded by cobM (P21922)
7. S-adenosyl-L-methionine + precorrin-5 + H2O => 2 H+ + precorrin-6A + S-adenosyl-L-homocysteine + acetate (EC 2.1.1.152)
   enzyme: precorrin-5 (C1)-methyltransferase [Pseudomonas denitrificans], encoded by cobF (P21636)
8. precorrin-6A + NADPH + H+ <=> precorrin-6B + NADP+ (EC 1.3.1.54)
   enzyme: precorrin-6A reductase [Pseudomonas denitrificans], encoded by cobK (P21920)
9. S-adenosyl-L-methionine + precorrin-6B + H+ => precorrin-7 + S-adenosyl-L-homocysteine + CO2
   enzyme: precorrin-6B (C15) methyltransferase [Pseudomonas denitrificans], encoded by cobL (P21921)
10. S-adenosyl-L-methionine + precorrin-7 => precorrin-8x + S-adenosyl-L-homocysteine + 2 H+
   enzyme: precorrin-7 (C5) methyltransferase [Pseudomonas denitrificans], encoded by cobL (P21921)
11. H+ + precorrin-8x <=> hydrogenobyrinate (EC 5.4.99.61)
   enzyme: precorrin-8x methylmutase [Pseudomonas denitrificans], encoded by cobH (P21638); inhibited by hydrogenobyrinate (competitive)
12. hydrogenobyrinate + 2 L-glutamine + 2 ATP + 2 H2O => 2 H+ + 2 L-glutamate + hydrogenobyrinate a,c-diamide + 2 ADP + 2 phosphate (EC 6.3.5.9)
   enzyme: hydrogenobyrinate a,c-diamide synthase [Pseudomonas denitrificans], encoded by cobB (P21632); cofactors: Mg2+
13. hydrogenobyrinate a,c-diamide + Co2+ + ATP + H2O => 3 H+ + cob(II)yrinate a,c-diamide + ADP + phosphate (EC 6.6.1.2)
   enzyme: cobaltochelatase [Pseudomonas denitrificans], encoded by cobN (P29929) + cobT (P29934) + cobS (P29933); cofactors: Mg2+; inhibited by Ni2+, Zn2+, Cu2+, Fe2+, AMP, adenylyl-imidodiphosphate, ADP, adenosine 5'[β,γ-methylene]triphosphate, N-ethylmaleimide, diphosphate

Genes (17): corA, cysG, MET1, cobA, cobI, cobG, cobZ, cobJ, cobM, cobF, cobK, cobL, cobH, cobB, cobN, cobT, cobS

Pathway name: cob(II)yrinate a,c-diamide biosynthesis II (late cobalt incorporation)

Identifier: PWY-7376
Synonyms: cob(II)yrinate a; c-diamide biosynthesis II (late cobalt incorporation)
Pathway class: cob(II)yrinate a,c-diamide biosynthesis
Part of: adenosylcobalamin biosynthesis II (aerobic)
Linked pathways: cob(II)yrinate a,c-diamide -> adenosylcobinamide-GDP biosynthesis from cobyrinate a,c-diamide; 5,6-dimethylbenzimidazole -> 5,6-dimethylbenzimidazole biosynthesis I (aerobic); uroporphyrinogen-III -> tetrapyrrole biosynthesis I (from glutamate)
Expected taxonomic range: Bacteria; Archaea
Key reactions: cobaltochelatase
